Pathway: glycolysis
Organism: Streptococcus agalactiae serotype Ia (strain ATCC 27591 / A909 / CDC SS700)

Class: Carbohydrate degradation

Sub-pathway: D-glyceraldehyde 3-phosphate and glycerone phosphate from D-glucose
Step 2 of 4: Glucose-6-phosphate isomerase, gene pgi (SAK_0475), UniProt Q3K2Y2, EC 5.3.1.9
  alpha-D-glucose 6-phosphate = beta-D-fructose 6-phosphate [RHEA:11816]
  Location: Cytoplasm
  Function: Catalyzes the reversible isomerization of glucose-6-phosphate to fructose-6-phosphate.
  Evidence for the pathway: by sequence model
Step 3 of 4: ATP-dependent 6-phosphofructokinase, gene pfkA (SAK_1036), UniProt Q3K1E6, EC 2.7.1.11
  beta-D-fructose 6-phosphate + ATP = beta-D-fructose 1,6-bisphosphate + ADP + H(+) [RHEA:16109]
  Cofactors: Mg(2+)
  Regulation: Allosterically activated by ADP and other diphosphonucleosides, and allosterically inhibited by phosphoenolpyruvate.
  Location: Cytoplasm
  Function: Catalyzes the phosphorylation of D-fructose 6-phosphate to fructose 1,6-bisphosphate by ATP, the first committing step of glycolysis.
  Evidence for the pathway: by sequence model

Sub-pathway: D-glyceraldehyde 3-phosphate from glycerone phosphate
Step 1 of 1: Triosephosphate isomerase, gene tpiA (SAK_0888), UniProt Q3K1U3, EC 5.3.1.1
  D-glyceraldehyde 3-phosphate = dihydroxyacetone phosphate [RHEA:18585]
  Location: Cytoplasm
  Function: Involved in the gluconeogenesis. Catalyzes stereospecifically the conversion of dihydroxyacetone phosphate (DHAP) to D-glyceraldehyde-3-phosphate (G3P).
  Evidence for the pathway: by sequence model

Sub-pathway: pyruvate from D-glyceraldehyde 3-phosphate
Step 2 of 5: Phosphoglycerate kinase, gene pgk (SAK_1788), UniProt Q3JZB8, EC 2.7.2.3
  (2R)-3-phosphoglycerate + ATP = (2R)-3-phospho-glyceroyl phosphate + ADP [RHEA:14801]
  Location: Cytoplasm
  Evidence for the pathway: by sequence model
Step 3 of 5: 2,3-bisphosphoglycerate-dependent phosphoglycerate mutase, gene gpmA (SAK_0889), UniProt Q3K1U2, EC 5.4.2.11
  (2R)-2-phosphoglycerate = (2R)-3-phosphoglycerate [RHEA:15901]
  Function: Catalyzes the interconversion of 2-phosphoglycerate and 3-phosphoglycerate.
  Evidence for the pathway: by sequence model
Step 4 of 5: Enolase, gene eno (SAK_0713), UniProt Q3K2B2, EC 4.2.1.11
  (2R)-2-phosphoglycerate = phosphoenolpyruvate + H2O [RHEA:10164]
  Cofactors: Mg(2+)
  Location: Cytoplasm. Secreted. Cell surface
  Function: Catalyzes the reversible conversion of 2-phosphoglycerate (2-PG) into phosphoenolpyruvate (PEP). It is essential for the degradation of carbohydrates via glycolysis.
  Evidence for the pathway: by sequence model
